Regulon: Rv3405c regulon
Species: Mycobacterium tuberculosis H37Rv
Database: CoryneRegNet 7
Regulator gene: HTH-type transcriptional regulator

Activated targets (1):
- Rv3405c, HTH-type transcriptional regulator: experimental (Minch et al. 2015), PMID 25581030
